Protein lipoylation via endogenous pathway in Homo sapiens (Human)

Class: Protein modification

Sub-pathway: protein N(6)-(lipoyl)lysine from octanoyl-[acyl-carrier-protein]
Step 1 of 2: Octanoyl-[acyl-carrier-protein]:protein N-octanoyltransferase LIPT2, mitochondrial, gene LIPT2, UniProt A6NK58, EC 2.3.1.181
  octanoyl-[ACP] + L-lysyl-[protein] => N(6)-octanoyl-L-lysyl-[protein] + holo-[ACP] + H(+) [RHEA:17665]
  Location: Mitochondrion
Step 2 of 2: Lipoyl synthase, mitochondrial, gene LIAS, UniProt O43766, EC 2.8.1.8
  [[Fe-S] cluster scaffold protein carrying a second [4Fe-4S](2+) cluster] + N(6)-octanoyl-L-lysyl-[protein] + 2 oxidized [2Fe-2S]-[ferredoxin] + 2 S-adenosyl-L-methionine + 4 H(+) = [[Fe-S] cluster scaffold protein] + N(6)-[(R)-dihydrolipoyl]-L-lysyl-[protein] + 4 Fe(3+) + 2 hydrogen sulfide + 2 5'-deoxyadenosine + 2 L-methionine + 2 reduced [2Fe-2S]-[ferredoxin] [RHEA:16585]
  Cofactors: [4Fe-4S] cluster
  Location: Mitochondrion
  Function: Catalyzes the radical-mediated insertion of two sulfur atoms into the C-6 and C-8 positions of the octanoyl moiety bound to the lipoyl domains of lipoate-dependent enzymes, thereby converting the octanoylated domains into lipoylated derivatives.
  Evidence for the pathway: by sequence model
